Published model iRS1597: Glycosaminoglycan degradation
Organism: Arabidopsis thaliana
5 reactions and 6 genes.
The model file names no subsystems; reactions are grouped by the subsystem or pathway that their identifiers have in BiGG, VMH, KEGG or MetaCyc, so a group may be only a fragment of its pathway.

- H2O + Glycan (G13032_c) → D-Galactose + Glycan (G06780_c) in the cytoplasm. R07807_c, encoded by BGAL2 or AT3G54440.
- H2O + Glycan (G06780_c) → N-Acetyl-D-galactosamine + Glycan (G08421_c) in the cytoplasm. R07810_c, encoded by HEXO2 or HEXO1.
- H2O + Glycan (G13033_c) → N-Acetyl-D-galactosamine + Glycan (G08421_c) in the cytoplasm. R07809_c, encoded by HEXO2 or HEXO1.
- Acetyl-CoA + Glycan (G13037_c) ⇌ CoA + Glycan (G13038_c) in the cytoplasm. acetyl-CoA:heparan-alpha-D-glucosaminide N-acetyltransferase, encoded by AT5G27730.
- H2O + Glycan (G13038_c) → N-Acetyl-D-glucosamine + Glycan (G13039_c) in the cytoplasm. R07816_c, encoded by CYL1.